Organism: Bos taurus
Type: enzyme
General function: Involved in zinc ion binding

Associated metabolites:
Zinc

Protein: ZFAND1 protein (gene ZFAND1, UniProt A6QP88, BMDBP02400)